Published model mus_musculus: Folate biosynthesis
Organism: an organism that the file does not name
21 reactions.
The model file names no subsystems; reactions are grouped by the subsystem or pathway that their identifiers have in BiGG, VMH, KEGG or MetaCyc, so a group may be only a fragment of its pathway.

- H2O + GTP → Formamidopyrimidine nucleoside triphosphate in the cytosol. GTP 7,8-8,9-dihydrolase, no gene assigned.
- H2O + Formamidopyrimidine nucleoside triphosphate → Formate + 2,5-Diaminopyrimidine nucleoside triphosphate in the cytosol. Formamidopyrimidine nucleoside triphosphate 7,8-8,9-dihydrolase, no gene assigned.
- 2,5-Diaminopyrimidine nucleoside triphosphate → 2,5-Diamino-6-(5'-triphosphoryl-3',4'-trihydroxy-2'-oxopentyl)-amino-4-oxopyrimidine in the cytosol. GTP 7,8-8,9-dihydrolase, no gene assigned.
- 2,5-Diamino-6-(5'-triphosphoryl-3',4'-trihydroxy-2'-oxopentyl)-amino-4-oxopyrimidine → H2O + 2-Amino-4-hydroxy-6-(erythro-1,2,3-trihydroxypropyl)dihydropteridine triphosphate in the cytosol. 2-Amino-4-hydroxy-6-(erythro-1,2,3-trihydroxypropyl), no gene assigned.
- 2-Amino-4-hydroxy-6-(erythro-1,2,3-trihydroxypropyl)dihydropteridine triphosphate → Triphosphate + 6-Pyruvoyltetrahydropterin in the cytosol. 2-Amino-4-hydroxy-6-(erythro-1,2,3-trihydroxypropyl), no gene assigned.
- NADPH + H+ + 6-Pyruvoyltetrahydropterin → 6-Lactoyl-5,6,7,8-tetrahydropterin in the cytosol. 6-Lactoyl-5,6,7,8-tetrahydropterin:NADP+ 2'-oxidoreductase, no gene assigned.
- NADPH + 6-Lactoyl-5,6,7,8-tetrahydropterin → Tetrahydrobiopterin in the cytosol. Tetrahydrobiopterin:NADP+ oxidoreductase, no gene assigned.
- 3 H2O + 2-Amino-4-hydroxy-6-(erythro-1,2,3-trihydroxypropyl)dihydropteridine triphosphate → 2-Amino-4-hydroxy-6-(D-erythro-1,2,3-trihydroxypropyl)-7,8-dihydropteridine in the cytosol. 2-Amino-4-hydroxy-6-(erythro-1,2,3-trihydroxypropyl), no gene assigned.
- H2O + 2-Amino-4-hydroxy-6-(erythro-1,2,3-trihydroxypropyl)dihydropteridine triphosphate → Pyrophosphate + Dihydroneopterin phosphate in the cytosol. Dihydroneopterin triphosphate pyrophosphatase, no gene assigned.
- H2O + Dihydroneopterin phosphate → 2-Amino-4-hydroxy-6-(D-erythro-1,2,3-trihydroxypropyl)-7,8-dihydropteridine in the cytosol. Dihydroneopterin monophosphate dephosphorylase, no gene assigned.
- ATP_mt + L-Glutamate_mt + Tetrahydrofolate_mt ⇌ ADP_mt + Orthophosphate_mt + Tetrahydrofolyl-[Glu](2)_mt in the mitochondria. Tetrahydrofolate:L-glutamate gamma-ligase (ADP-forming), no gene assigned.
- ATP_mt + L-Glutamate_mt ⇌ ADP_mt + Orthophosphate_mt in the mitochondria. Tetrahydrofolyl-[Glu](n):L-glutamate gamma-ligase (ADP-forming), no gene assigned.
- NADH + H+ + Dihydrobiopterin → Tetrahydrobiopterin in the cytosol. NADH:6,7-dihydropteridine oxidoreductase, no gene assigned.
- NADPH + H+ + Dihydrobiopterin → Tetrahydrobiopterin in the cytosol. NADPH:6,7-dihydropteridine oxidoreductase, no gene assigned.
- ATP_mt + L-Glutamate_mt + Dihydropteroate_mt → ADP_mt + Orthophosphate_mt + Dihydrofolate_mt in the mitochondria. 7,8-dihydropteroate:L-glutamate ligase (ADP-forming), no gene assigned.
- ATP + L-Glutamate + Dihydropteroate → ADP + Dihydrofolate in the cytosol. 7,8-dihydropteroate:L-glutamate ligase (ADP-forming), no gene assigned.
- ATP + L-Glutamate ⇌ ADP in the cytosol. Tetrahydrofolyl-[Glu](n):L-glutamate gamma-ligase (ADP-forming), no gene assigned.
- Tetrahydrofolyl-[Glu](n) → Tetrahydrofolate + Poly-L-glutamate in the cytosol. rxn06628, no gene assigned.
- ATP + L-Glutamate + Tetrahydrofolate ⇌ ADP + Tetrahydrofolyl-[Glu](2) in the cytosol. Tetrahydrofolate:L-glutamate gamma-ligase (ADP-forming), no gene assigned.
- H2O_mt [cytosol] + 2-Amino-4-hydroxy-6-(erythro-1,2,3-trihydroxypropyl)dihydropteridine triphosphate_mt [mitochondria] → Pyrophosphate_mt [mitochondria] + Dihydroneopterin phosphate_mt [mitochondria]. Dihydroneopterin triphosphate pyrophosphatase, no gene assigned.
- H2O_mt [cytosol] + Dihydroneopterin phosphate_mt [mitochondria] → Orthophosphate_mt [mitochondria] + 2-Amino-4-hydroxy-6-(D-erythro-1,2,3-trihydroxypropyl)-7,8-dihydropteridine_mt [mitochondria]. Dihydroneopterin monophosphate dephosphorylase, no gene assigned.